Caption: Multicompartmental metabolic network characterizing subclinical atherosclerosis. Metabolites highlighted in strong colours passed the multiple testing correction in MESA (1.8 × 10−5) and were replicated in independent populations (the Rotterdam Study and LOLIPOP) for Model 1 (adjusted for age, sex, cohort, and ethnicity) in relation to coronary artery calcium and/or intima-media thickness. Nodes and edges in the graph represent metabolites and reactions from the Kyoto Encyclopaedia of Genes and Genomes. Metabolites from Kyoto Encyclopaedia of Genes and Genomes are included in the ‘metabonetwork’ if they were present on the set of shortest paths between the metabolites associated with coronary artery calcium/intima-media thickness. The direction of association between metabolites and coronary artery calcium/intima-media thickness is illustrated in the graph by the orange (direct) and blue (inverse) colours, and was consistent within each pathway. Full names of abbreviations are listed in the , .
Paper: Serum metabolic signatures of coronary and carotid atherosclerosis and subsequent cardiovascular disease. Ioanna Tzoulaki, et al. Eur Heart J. 2019 Sep 7;40(34):2883-2896. PMC7963131, F5
Pathway figure: Multicompartmental metabolic network characterizing subclinical atherosclerosis
